RPS6KA6 (Homo sapiens): relations recorded in INOH
These relations were computed from reaction records, so a cited paper may support only one of the underlying steps. Where INOH names a whole class, such as kinases, every member is listed, tested or not.

RPS6KA6 changes the state of AKT1 [PMID 13678960, 15996891, 16303314]; AKT2 [PMID 13678960, 15996891, 16303314]; AKT3 [PMID 13678960, 15996891, 16303314].
RPS6KA6 controls phosphorylation of AKT1 [PMID 15996891, 16303314]; AKT2 [PMID 15996891, 16303314]; AKT3 [PMID 15996891, 16303314].